Organism: Homo sapiens

Ligands in cell-cell communication lists:
- PROC (Vitamin K-dependent protein C): listed by CellChatDB v2; [this receptor] signalling; secreted signaling; PMID 35320720

Receptor: PROCR+HSP90AA1